RRAGD (Ras-related GTP binding D)
Signalling relations curated in SPIKE. Organism: Homo sapiens.

- Member of: RAG (family)
- Interacts with: RRAGA (IP) [PMID 16189514]; RRAGB (Y2H) [PMID 17145710]